Reaction: 2 a reduced ferredoxin [iron-sulfur] cluster + 2 H(+) + 6-hydroxynicotinate = 2 an oxidized ferredoxin [iron-sulfur] cluster + 1,4,5,6-tetrahydro-6-oxonicotinate
Mass and charge balanced.
Compounds:
- a reduced ferredoxin [iron-sulfur] cluster (MNXM169; metacycM:Reduced-ferredoxins), Fe2S2*8, charge 1, SMILES [*][*][Fe+2]1([*][*])[S-2][Fe+3]([*][*])([*][*])[S-2]1
- H(+) (MNXM1; mnx:PROTON), H, charge 1, SMILES [H+]
- 6-hydroxynicotinate (MNXM773; chebi:57664), C6H4NO3, charge -1, SMILES O=C([O-])C1=CC=C(O)N=C1
- an oxidized ferredoxin [iron-sulfur] cluster (MNXM178; metacycM:Oxidized-ferredoxins), Fe2S2*8, charge 2, SMILES [*][*][Fe+3]1([*][*])[S-2][Fe+3]([*][*])([*][*])[S-2]1
- 1,4,5,6-tetrahydro-6-oxonicotinate (MNXM2168; chebi:57777), C6H6NO3, charge -1, SMILES O=C1CCC(C(=O)[O-])=CN1

The same reaction in each source database:
- MetaCyc: 6-oxo-1,4,5,6-tetrahydronicotinate + 2 an oxidized ferredoxin [iron-sulfur] cluster <= 6-hydroxynicotinate + 2 a reduced ferredoxin [iron-sulfur] cluster + 2 H+

Names: 6-hydroxynicotinate reductase
EC numbers: 1.3.7.1 (6-hydroxynicotinate reductase)
Source identifiers: MetaCyc 6-HYDROXYNICOTINATE-REDUCTASE-RXN
MetaNetX MNXR115633
